(1,2-bis(1,2-benzisoselenazolone-3(2H)-ketone))ethane
Homo sapiens, Comparative Toxicogenomics Database, MeSH C478160

(1,2-bis(1,2-benzisoselenazolone-3(2H)-ketone))ethane results in decreased expression of mRNA:
- CCND1, CDK2, CDK4, CDK6 (PMID 20195699)
- JUN (PMID 28757135)

(1,2-bis(1,2-benzisoselenazolone-3(2H)-ketone))ethane results in decreased expression of protein:
- BCL2, CASP3 (PMID 15982805)
- CCND1 (PMID 20195699)

(1,2-bis(1,2-benzisoselenazolone-3(2H)-ketone))ethane results in increased expression of protein:
- BAX (PMID 15982805)
- CDKN1A (PMID 20195699)

(1,2-bis(1,2-benzisoselenazolone-3(2H)-ketone))ethane results in increased expression of mRNA:
- CDKN1A (PMID 20195699)

(1,2-bis(1,2-benzisoselenazolone-3(2H)-ketone))ethane results in decreased activity of protein:
- TXNRD1 (PMID 15982805)

Interactions in context:
- [Sodium Selenite co-treated with (1,2-bis(1,2-benzisoselenazolone-3(2H)-ketone))ethane] results in decreased expression of and affects the localization of APEX1 protein (PMID 28757135)
- [Sodium Selenite co-treated with (1,2-bis(1,2-benzisoselenazolone-3(2H)-ketone))ethane] results in decreased expression of APEX1 mRNA (PMID 28757135)
- [Sodium Selenite co-treated with (1,2-bis(1,2-benzisoselenazolone-3(2H)-ketone))ethane] results in increased expression of BAX protein (PMID 28757135)
- [Sodium Selenite co-treated with (1,2-bis(1,2-benzisoselenazolone-3(2H)-ketone))ethane] results in decreased expression of BCL2 protein (PMID 28757135)
- [Sodium Selenite co-treated with (1,2-bis(1,2-benzisoselenazolone-3(2H)-ketone))ethane] results in increased cleavage of CASP3 protein (PMID 28757135)
- (1,2-bis(1,2-benzisoselenazolone-3(2H)-ketone))ethane inhibits the reaction [Cisplatin results in increased expression of CCNB1 protein] (PMID 20195699)
- [Sodium Selenite co-treated with (1,2-bis(1,2-benzisoselenazolone-3(2H)-ketone))ethane] results in decreased expression of CCNB1 mRNA (PMID 28757135)
- [Sodium Selenite co-treated with (1,2-bis(1,2-benzisoselenazolone-3(2H)-ketone))ethane] results in decreased expression of CCNB1 protein (PMID 28757135)
- Cisplatin promotes the reaction [(1,2-bis(1,2-benzisoselenazolone-3(2H)-ketone))ethane results in decreased expression of CCND1 mRNA] (PMID 20195699)
- Cisplatin promotes the reaction [(1,2-bis(1,2-benzisoselenazolone-3(2H)-ketone))ethane results in decreased expression of CCND1 protein] (PMID 20195699)
- (1,2-bis(1,2-benzisoselenazolone-3(2H)-ketone))ethane inhibits the reaction [Cisplatin results in increased phosphorylation of CDK1 protein] (PMID 20195699)
- Cisplatin promotes the reaction [(1,2-bis(1,2-benzisoselenazolone-3(2H)-ketone))ethane results in decreased expression of CDK2 mRNA] (PMID 20195699)
- (1,2-bis(1,2-benzisoselenazolone-3(2H)-ketone))ethane inhibits the reaction [Cisplatin results in decreased expression of CDK4 protein] (PMID 20195699)
- Cisplatin promotes the reaction [(1,2-bis(1,2-benzisoselenazolone-3(2H)-ketone))ethane results in decreased expression of CDK4 mRNA] (PMID 20195699)
- Cisplatin promotes the reaction [(1,2-bis(1,2-benzisoselenazolone-3(2H)-ketone))ethane results in decreased expression of CDK6 mRNA] (PMID 20195699)
- (1,2-bis(1,2-benzisoselenazolone-3(2H)-ketone))ethane inhibits the reaction [Cisplatin results in decreased expression of CDKN1A protein] (PMID 20195699)
- Cisplatin inhibits the reaction [(1,2-bis(1,2-benzisoselenazolone-3(2H)-ketone))ethane results in increased expression of CDKN1A mRNA] (PMID 20195699)
- [Sodium Selenite co-treated with (1,2-bis(1,2-benzisoselenazolone-3(2H)-ketone))ethane] results in increased expression of CDKN1A mRNA (PMID 28757135)
- [Sodium Selenite co-treated with (1,2-bis(1,2-benzisoselenazolone-3(2H)-ketone))ethane] results in increased expression of CDKN1A protein (PMID 28757135)
- [Sodium Selenite co-treated with (1,2-bis(1,2-benzisoselenazolone-3(2H)-ketone))ethane] results in decreased expression of FOS mRNA (PMID 28757135)
- [Sodium Selenite co-treated with (1,2-bis(1,2-benzisoselenazolone-3(2H)-ketone))ethane] results in decreased expression of FOS protein (PMID 28757135)
- [Sodium Selenite co-treated with (1,2-bis(1,2-benzisoselenazolone-3(2H)-ketone))ethane] results in decreased expression of JUN mRNA (PMID 28757135)
- [Sodium Selenite co-treated with (1,2-bis(1,2-benzisoselenazolone-3(2H)-ketone))ethane] results in decreased expression of JUN protein (PMID 28757135)
- [Sodium Selenite co-treated with (1,2-bis(1,2-benzisoselenazolone-3(2H)-ketone))ethane] results in increased expression of MAP1LC3B protein modified form (PMID 28757135)
- [Sodium Selenite co-treated with (1,2-bis(1,2-benzisoselenazolone-3(2H)-ketone))ethane] results in decreased expression of SQSTM1 protein (PMID 28757135)
- [Sodium Selenite co-treated with (1,2-bis(1,2-benzisoselenazolone-3(2H)-ketone))ethane] results in decreased expression of and affects the localization of TXN protein (PMID 28757135)
- [Sodium Selenite co-treated with (1,2-bis(1,2-benzisoselenazolone-3(2H)-ketone))ethane] results in decreased expression of TXN mRNA (PMID 28757135)
- [Sodium Selenite co-treated with (1,2-bis(1,2-benzisoselenazolone-3(2H)-ketone))ethane] results in decreased expression of TXN protein (PMID 28757135)
- [Sodium Selenite co-treated with (1,2-bis(1,2-benzisoselenazolone-3(2H)-ketone))ethane] results in decreased expression of TXNRD1 mRNA (PMID 28757135)
- [Sodium Selenite co-treated with (1,2-bis(1,2-benzisoselenazolone-3(2H)-ketone))ethane] results in decreased expression of TXNRD1 protein (PMID 28757135)
- Sodium Selenite promotes the reaction [TXNRD1 protein results in increased susceptibility to (1,2-bis(1,2-benzisoselenazolone-3(2H)-ketone))ethane] (PMID 28757135)
- TXNRD1 protein results in increased susceptibility to (1,2-bis(1,2-benzisoselenazolone-3(2H)-ketone))ethane (PMID 28757135)

Effects on cell and tissue processes:
- (1,2-bis(1,2-benzisoselenazolone-3(2H)-ketone))ethane results in increased apoptotic process, in A549 Cells (PMID 28757135)
- Sodium Selenite promotes the reaction [(1,2-bis(1,2-benzisoselenazolone-3(2H)-ketone))ethane results in increased apoptotic process], in A549 Cells (PMID 28757135)
- [Sodium Selenite co-treated with (1,2-bis(1,2-benzisoselenazolone-3(2H)-ketone))ethane] results in increased autophagy, in A549 Cells (PMID 28757135)
- [Sodium Selenite results in increased susceptibility to (1,2-bis(1,2-benzisoselenazolone-3(2H)-ketone))ethane] which results in increased cell death, in A549 Cells (PMID 28757135)
- (1,2-bis(1,2-benzisoselenazolone-3(2H)-ketone))ethane promotes the reaction [Sodium Selenite results in decreased cell population proliferation], in A549 Cells (PMID 28757135)
- (1,2-bis(1,2-benzisoselenazolone-3(2H)-ketone))ethane promotes the reaction [Sodium Selenite results in decreased cell population proliferation], in Lung, Cell Line, Tumor (PMID 28757135)
- (1,2-bis(1,2-benzisoselenazolone-3(2H)-ketone))ethane results in decreased cell population proliferation, in A549 Cells (PMID 28757135)
- (1,2-bis(1,2-benzisoselenazolone-3(2H)-ketone))ethane results in decreased cell population proliferation, in Lung, Cell Line, Tumor (PMID 28757135)
- 3-methyladenine inhibits the reaction [(1,2-bis(1,2-benzisoselenazolone-3(2H)-ketone))ethane promotes the reaction [Sodium Selenite results in decreased cell population proliferation]], in A549 Cells (PMID 28757135)
- 3-methyladenine inhibits the reaction [Sodium Selenite promotes the reaction [(1,2-bis(1,2-benzisoselenazolone-3(2H)-ketone))ethane results in decreased cell population proliferation]], in A549 Cells (PMID 28757135)
- Chloroquine inhibits the reaction [(1,2-bis(1,2-benzisoselenazolone-3(2H)-ketone))ethane promotes the reaction [Sodium Selenite results in decreased cell population proliferation]], in A549 Cells (PMID 28757135)
- Chloroquine inhibits the reaction [Sodium Selenite promotes the reaction [(1,2-bis(1,2-benzisoselenazolone-3(2H)-ketone))ethane results in decreased cell population proliferation]], in A549 Cells (PMID 28757135)
- Sodium Selenite promotes the reaction [(1,2-bis(1,2-benzisoselenazolone-3(2H)-ketone))ethane results in decreased cell population proliferation], in A549 Cells (PMID 28757135)
- Sodium Selenite promotes the reaction [(1,2-bis(1,2-benzisoselenazolone-3(2H)-ketone))ethane results in decreased cell population proliferation], in Lung, Cell Line, Tumor (PMID 28757135)
- Sodium Selenite promotes the reaction [[TXNRD1 protein results in increased susceptibility to (1,2-bis(1,2-benzisoselenazolone-3(2H)-ketone))ethane] which results in decreased cell population proliferation], in HEK293 Cells (PMID 28757135)
- [TXNRD1 protein results in increased susceptibility to (1,2-bis(1,2-benzisoselenazolone-3(2H)-ketone))ethane] which results in decreased cell population proliferation, in HEK293 Cells (PMID 28757135)
- (1,2-bis(1,2-benzisoselenazolone-3(2H)-ketone))ethane results in increased necrotic cell death, in A549 Cells (PMID 28757135)
- Sodium Selenite promotes the reaction [(1,2-bis(1,2-benzisoselenazolone-3(2H)-ketone))ethane results in increased necrotic cell death], in A549 Cells (PMID 28757135)
- (1,2-bis(1,2-benzisoselenazolone-3(2H)-ketone))ethane results in increased negative regulation of mitotic cell cycle, in A549 Cells (PMID 28757135)
- Sodium Selenite promotes the reaction [(1,2-bis(1,2-benzisoselenazolone-3(2H)-ketone))ethane results in increased negative regulation of mitotic cell cycle], in A549 Cells (PMID 28757135)
